INTS3: pathway-derived functional interactions
Reactome functional interaction network. Organism: Homo sapiens.

- INTS3 is acted on by [activation] PCF11, SSU72, SUPT4H1, SUPT5H.
- INTS3 is acted on by [catalysis, same complex, shared input] CCNK, CCNT1, CCNT2, CDK7, CDK9, GTF2A1, GTF2A2, GTF2B, GTF2E1, GTF2E2, GTF2F1, GTF2F2, POLR2A, POLR2B, POLR2C, POLR2D, POLR2E, POLR2F, POLR2G, POLR2H, POLR2I, POLR2J, POLR2K, POLR2L, POU2F1, POU2F2, RPAP2, RPRD1A, RPRD1B, RPRD2, SNAPC1, SNAPC2, SNAPC3, SNAPC4, SNAPC5, SP1, TAF11, TAF13, TAF5, TAF6, TAF8, TAF9, TBP, ZNF143.
- INTS3 is functionally linked, without direction, to [same complex, shared input] ELL, ELL2, ELL3, ICE1, ICE2, NCBP1, NCBP2, PHAX, SRRT, ZC3H8.
- INTS3 is functionally linked, without direction, to [same complex] INTS1, INTS10, INTS11, INTS12, INTS13, INTS14, INTS2, INTS4, INTS5, INTS6, INTS7, INTS8, INTS9, NABP1, NABP2.